MNXR145304: reaction in the MetaNetX namespace

Reaction: CO2 + S-2-(indol-3-yl)acetyl-CoA + 2 Ferredoxin (reduced) 2[4Fe-4S] = indole-3-pyruvate + CoA + 2 Ferredoxin (oxidized) 2[4Fe-4S]
Not balanced or not checked.
Compounds:
- CO2 (MNXM13; chebi:16526), CO2, charge 0, SMILES O=C=O
- S-2-(indol-3-yl)acetyl-CoA (MNXM735464; biggM:indaccoa)
- Ferredoxin (reduced) 2[4Fe-4S] (MNXM96998; biggM:fdred)
- indole-3-pyruvate (MNXM315; chebi:17640), C11H8NO3, charge -1, SMILES O=C([O-])C(=O)CC1=CNC2=C1C=CC=C2
- CoA (MNXM727276; chebi:57287), C21H32N7O16P3S, charge -4, SMILES CC(C)(COP(=O)([O-])OP(=O)([O-])OC[C@H]1O[C@@H](N2C=NC3=C2N=CN=C3N)[C@H](O)[C@@H]1OP(=O)([O-])[O-])[C@@H](O)C(=O)NCCC(=O)NCCS
- Ferredoxin (oxidized) 2[4Fe-4S] (MNXM96997; biggM:fdox)

The same reaction in each source database:
- BiGG IOR: CO2 CO2 + H+ + 2 Ferredoxin (reduced) 2[4Fe-4S] + S-2-(indol-3-yl)acetyl-CoA = Coenzyme A + Indolepyruvate C11H8NO3 + 2 Ferredoxin (oxidized) 2[4Fe-4S]
